Reaction: H(+) [side 1] + 24:1-18:3-PE [side 2] + ADP [side 1] + phosphate [side 1] = 24:1-18:3-PE [side 1] + ATP [side 1] + H2O [side 1]
Mass and charge balanced. Transport between compartments.
Compounds:
- H(+) (MNXM1; mnx:PROTON), H, charge 1, SMILES [H+]
- 24:1-18:3-PE (MNXM32641; chebi:191352), C47H86NO8P, charge 0, SMILES CC/C=C\C/C=C\C/C=C\CCCCCCCC(=O)O[C@H](COC(=O)CCCCCCCCCCCCC/C=C\CCCCCCCC)COP(=O)([O-])OCC[NH3+]
- ADP (MNXM40333; chebi:456216), C10H12N5O10P2, charge -3, SMILES NC1=NC=NC2=C1N=CN2[C@@H]1O[C@H](COP(=O)([O-])OP(=O)([O-])[O-])[C@@H](O)[C@H]1O
- phosphate (MNXM9; chebi:43474), HO4P, charge -2, SMILES [H]OP(=O)([O-])[O-]
- ATP (MNXM3; chebi:30616), C10H12N5O13P3, charge -4, SMILES NC1=NC=NC2=C1N=CN2[C@@H]1O[C@H](COP(=O)([O-])OP(=O)([O-])OP(=O)([O-])[O-])[C@@H](O)[C@H]1O
- H2O (WATER; mnx:WATER), H2O, charge 0, SMILES [H]O[H]

The same reaction in each source database:
- ModelSEED: H2O [inside] + ATP [inside] + 1-(15Z-tetracosenoyl)-2-(9Z,12Z,15Z-octadecatrienoyl)-sn-glycero-3-phosphoethanolamine [inside] = ADP [inside] + Phosphate [inside] + H+ [inside] + 1-(15Z-tetracosenoyl)-2-(9Z,12Z,15Z-octadecatrienoyl)-sn-glycero-3-phosphoethanolamine [outside]

Names: Mg2+-ATPase; 3.6.3.1-RXN.ce.metaexp.CPD-8395_CPD-8395; ATP phosphohydrolase (phospholipid-flipping); aminophospholipid-transporting ATPase; flippase; phospholipid-translocating ATPase
EC numbers: 3.6.3.1 (Transferred entry: 7.6.2.1)
Source identifiers: ModelSEED rxn18323
MetaNetX MNXR174650
